A biosynthetic gene cluster
Organism: Solanum pimpinellifolium (NCBI taxon 4084)
Biosynthetic class: terpene
Locus: KC807996.1
Annotation: completeness unknown, quality questionable.

Genes, in cluster order
AGK82821.1 (746 aa, - strand): alcohol oxidase
AGK82811.1 (784 aa, + strand): terpene synthase 21. predicted role: biosynthetic; domains Terpene_synth, Terpene_synth_C
AGK82817.1 (513 aa, - strand): cytochrome P450-1. predicted role: biosynthetic, additional; domains p450
AGK82820.1 (314 aa, + strand): cis-prenyl transferase 2
AGK82818.1 (778 aa, - strand): terpene synthase 20. predicted role: biosynthetic; domains Terpene_synth, Terpene_synth_C
pseudo41887__42385 (139 aa, + strand). cis-prenyl transferase 8
AGK82819.1 (778 aa, - strand): terpene synthase 19. predicted role: biosynthetic; domains Terpene_synth, Terpene_synth_C
AGK82812.1 (303 aa, + strand): cis-prenyl transferase 1
AGK82813.1 (780 aa, + strand): terpene synthase 41. predicted role: biosynthetic; domains Terpene_synth, Terpene_synth_C
pseudo83763_86338 (34 aa, - strand). cis-prenyl transferase 9
AGK82814.1 (773 aa, + strand): terpene synthase 18. predicted role: biosynthetic; domains Terpene_synth, Terpene_synth_C
AGK82815.1 (506 aa, + strand): cytochrome P450-2. predicted role: biosynthetic, additional; domains p450
pseudo99527_100291 (10 aa, + strand). alcohol acyltransferase 1
AGK82816.1 (447 aa, + strand): alcohol acyltransferase 2. predicted role: biosynthetic, additional; domains Transferase

References: PMID 23757397

This cluster makes monoterpenes-diterpenes (MIBiG BGC0001324).

Compounds
monoterpenes-diterpenes